YIPF2 (Yip1 domain family, member 2)
Signalling relations curated in SPIKE. Organism: Homo sapiens.

Interacts with: YIPF6 (Y2H) [PMID 17145710]